STXBP6 (syntaxin binding protein 6 (amisyn))
Signalling relations curated in SPIKE. Organism: Homo sapiens.

- Interacts with: SNAP25 (IP) [PMID 16189514]; STX4 (IP) [PMID 16189514]